8-Bromo Cyclic Adenosine Monophosphate
organism not stated, Comparative Toxicogenomics Database, MeSH D015124

8-Bromo Cyclic Adenosine Monophosphate results in increased activity of promoter:
- STAR (PMID 20732403)

Interactions in context:
- Valproic Acid inhibits the reaction [8-Bromo Cyclic Adenosine Monophosphate results in increased activity of STAR promoter] (PMID 20732403)
